probable transcriptional regulator (PA2917)

Organism: Pseudomonas aeruginosa PAO1
Location: Cytoplasmic
General function: regulation of transcription, DNA-templated
Specific function: sequence-specific DNA binding transcription factor activity, sequence-specific DNA binding, DNA binding

Gene Ontology
Function: sequence-specific DNA binding transcription factor activity; sequence-specific DNA binding; DNA binding
Process: regulation of transcription, DNA-templated